ModelSEED biochemistry: EC 7.6.2

11 reactions.

rxn05177 | thiamine transport via ABC system | H2O [inside] + ATP [inside] + Thiamin [outside] => ADP [inside] + Phosphate [inside] + H+ [inside] + Thiamin [inside] | EC 7.6.2.p; dG'0 -6.3 +/- 0.1 kcal/mol (eQuilibrator); MetaCyc ABC-32-RXN; BiGG THMabc, THMabcpp; Rhea 29811, 29812, 29813, 29814; also called ABC-32-RXN.cp; Thiamin-ABC transport; thiaminetransportviaABCsystem
rxn08191 | Cobinamide transport via ABC system (uptake, periplasm) | H2O [inside] + ATP [inside] + Cobinamide [outside] => ADP [inside] + Phosphate [inside] + H+ [inside] + Cobinamide [inside] | EC 7.6.2.g; dG'0 -6.3 +/- 0.1 kcal/mol (eQuilibrator); MetaCyc TRANS-RXN-296; BiGG CBIabc, CBIuabcpp; also called Cobinamide transport via ABC system; Cobinamide transport via ABC system (uptake)
rxn09297 | ABC-32-RXN.cp | H2O [inside] + ATP [inside] + Thiamin [outside] => ADP [inside] + Phosphate [inside] + H+ [inside] + Thiamin [inside] | EC 7.6.2.p; dG'0 -6.3 +/- 0.1 kcal/mol (eQuilibrator); MetaCyc ABC-32-RXN; BiGG THMabc, THMabcpp; Rhea 29811, 29812, 29813, 29814; also called Thiamin-ABC transport; thiamine transport via ABC system; thiaminetransportviaABCsystem; obsolete duplicate of rxn05177
rxn10449 | Cobinamide transport via ABC system | H2O [inside] + ATP [inside] + Cobinamide [outside] => ADP [inside] + Phosphate [inside] + H+ [inside] + Cobinamide [inside] | EC 7.6.2.g; dG'0 -6.3 +/- 0.1 kcal/mol (eQuilibrator); MetaCyc TRANS-RXN-296; BiGG CBIabc, CBIuabcpp; also called Cobinamide transport via ABC system (uptake); obsolete duplicate of rxn08191
rxn29186 | TRANS-RXN0-454.cp | H2O [inside] + ATP [inside] + (2R,4S)-2-methyl-2,3,3,4-tetrahydroxytetrahydrofuran [outside] => ADP [inside] + Phosphate [inside] + H+ [inside] + (2R,4S)-2-methyl-2,3,3,4-tetrahydroxytetrahydrofuran [inside] | EC 7.6.2.l; dG'0 -6.3 +/- 0.1 kcal/mol (eQuilibrator); MetaCyc TRANS-RXN0-454
rxn40820 | unnamed reaction | H2O [inside] + ATP [inside] + Polymyxins [inside] => ADP [inside] + Phosphate [inside] + H+ [inside] + Polymyxins [outside] | EC 7.6.2.-; dG'0 -6.3 +/- 0.1 kcal/mol (eQuilibrator); MetaCyc TRANS-RXN-378
rxn41255 | unnamed reaction | H2O [inside] + ATP [inside] + Heme-b [inside] => ADP [inside] + Phosphate [inside] + H+ [inside] + Heme-b [outside] | EC 7.6.2.d; dG'0 -6.3 +/- 0.1 kcal/mol (eQuilibrator); MetaCyc 3.6.3.41-RXN
rxn42882 | unnamed reaction | H2O [inside] + ATP [inside] + Putrescine [inside] => ADP [inside] + Phosphate [inside] + H+ [inside] + Putrescine [outside] | EC 7.6.2.q; dG'0 -6.3 +/- 0.1 kcal/mol (eQuilibrator); MetaCyc TRANS-RXN-328
rxn45047 | unnamed reaction | H2O [inside] + ATP [inside] + Guanine [inside] => ADP [inside] + Phosphate [inside] + H+ [inside] + Guanine [outside] | EC 7.6.2.e; dG'0 -6.3 +/- 0.1 kcal/mol (eQuilibrator); MetaCyc 3.6.3.37-RXN
rxn47910 | unnamed reaction | H2O [inside] + ATP [inside] + Alkanesulfonate [outside] => ADP [inside] + Phosphate [inside] + H+ [inside] + Alkanesulfonate [inside] | EC 7.6.2.o; dG'0 -6.3 +/- 0.1 kcal/mol (eQuilibrator); MetaCyc ABC-56-RXN
rxn42890 | unnamed reaction | H2O [inside] + ATP [inside] + 3-(glutathion-S-yl)-3-methylhexan-1-ol [inside] => ADP [inside] + Phosphate [inside] + H+ [inside] + 3-(glutathion-S-yl)-3-methylhexan-1-ol [outside] | EC 7.6.2.3; dG'0 -6.3 +/- 0.1 kcal/mol (eQuilibrator); MetaCyc RXN-19605